MNXR113400: reaction in the MetaNetX namespace

Reaction: NADH (MNXM10) + 2 H(+) (MNXM1) + NH4(+) (MNXM729302) + (2R,3R)-3-Methylglutamyl-5-semialdehyde-N6-lysine (MNXM97176) = (3R)-3-methyl-D-ornithyl-N(6)-L-lysine (MNXM31058) + NAD(+) (MNXM8) + H2O (WATER)
Mass and charge balanced.
EC numbers: 1.4.1.-

The same reaction in each source database:
- KEGG R10012: (2R,3R)-3-Methylornithinyl-N6-lysine + NAD+ + H2O <=> (2R,3R)-3-Methylglutamyl-5-semialdehyde-N6-lysine + Ammonia + NADH + H+
- ModelSEED rxn39967: H2O + NAD + (2R,3R)-3-methylornithinyl-N6-lysine = NADH + NH3 + H+ + (2R,3R)-3-methylglutamyl-5-semialdehyde-N6-lysine
